Reaction: 2,5-diaminohexanoate:NAD+ oxidoreductase (deaminating)
KEGG reaction R04687

Equation
(2R,5S)-2,5-Diaminohexanoate + H2O + NAD+ <=> 2-Amino-5-oxohexanoate + Ammonia + NADH + H+

Compounds
  H2O (C00001, H2O)
  NAD+ (C00003, C21H28N7O14P2)
  NADH (C00004, C21H29N7O14P2)
  Ammonia (C00014, NH3)
  H+ (C00080, H)
  (2R,5S)-2,5-Diaminohexanoate (C05161, C6H14N2O2)
  2-Amino-5-oxohexanoate (C05825, C6H11NO3)

Substrate-product pairs
  NAD+ / NADH (RC00001)
  (2R,5S)-2,5-Diaminohexanoate / 2-Amino-5-oxohexanoate (RC00249)

Pathways
  Lysine degradation (map00310)
  D-Amino acid metabolism (map00470)
  Metabolic pathways (map01100)

Enzymes
  2,4-diaminopentanoate dehydrogenase (EC 1.4.1.12)

Orthologs
  2,4-diaminopentanoate dehydrogenase (ord, K21672)

Comment
  NADPH (see R04688)
